Organism: Homo sapiens
Category: Drug Action

Compounds and other labels in the diagram:
Tamoxifen

Pathway: Tamoxifen Drug Metabolism Action Pathway (PW144787)